Carnitine
Gallus gallus, Comparative Toxicogenomics Database, MeSH D002331

Interactions in context:
- Carnitine inhibits the reaction [perfluorooctanoic acid results in increased expression of BMP2 protein] (PMID 29800642)
- SLC22A5 protein results in increased uptake of Carnitine (PMID 18981167)
- Carnitine inhibits the reaction [perfluorooctanoic acid results in decreased expression of SMAD1 protein modified form] (PMID 29800642)

Effects on cell and tissue processes:
- Carnitine inhibits the reaction [perfluorooctanoic acid affects calcium ion homeostasis], in Myocytes, Cardiac, Cells, Cultured (PMID 31445018)
- Carnitine inhibits the reaction [perfluorooctanoic acid results in decreased cardiac muscle tissue growth involved in heart morphogenesis], in Heart Ventricles (PMID 29800642)
- Carnitine inhibits the reaction [perfluorooctanoic acid results in decreased cellular metabolic process], in Myocytes, Cardiac, Cells, Cultured (PMID 31445018)
- Carnitine inhibits the reaction [perfluorooctanoic acid results in increased positive regulation of heart rate], in Heart (PMID 29800642)
